Signed pathway graph from NCI-PID. Organism: Homo sapiens.

Mammalian IAPs inhibits (-) APAF-1/Caspase 9
GSN activates or gives rise to (+) Gelsolin (cleaved)
GSN inhibits (-) CYCS
DFFA is released or formed from ICAD/DFFB
MEKK1 activates or gives rise to (+) MEKK1 fragment 2 0-0; MEKK1 fragment 1 0-0
MEKK1 fragment 2 0-0 suppresses (-) JNK cascade (process)
response to stress activates or gives rise to (+) BID; CYCS
AP-24 activates or gives rise to (+) AP-24 (cleaved) 0-0
Activated DNA activates or gives rise to (+) PARP1
BCL2 inhibits (-) AP-24 (cleaved) 0-0
Caspase 8 (tetramer) is a complex of crmA, CASP8
Caspase 8 (tetramer) activates or gives rise to (+) APP; BID
Ca2+ activates or gives rise to (+) ACTA1
Caspase 1 (tetramer) is a complex of crmA, Caspase 4 (tetramer), CASP1
Mammalian IAPs/DIABLO is a complex of DIABLO, Mammalian IAPs
Mammalian IAPs/DIABLO activates or gives rise to (+) APAF-1/Caspase 9
GAS2 activates or gives rise to (+) Gas2 (cleaved)
Lamins activates or gives rise to (+) Lamins (cleaved)
NAD activates or gives rise to (+) PARP1
PARP1 activates or gives rise to (+) PARP1 (cleaved)
PRF1 activates or gives rise to (+) GZMB
GZMB activates or gives rise to (+) BID
BID activates or gives rise to (+) BID
p15 BID/BAX is a complex of BAX, BID
p15 BID/BAX activates or gives rise to (+) CYCS
Caspase 10 (tetramer) is a complex of GZMB, CASP10
Caspase 10 (tetramer) activates or gives rise to (+) CYCS
CYCS activates or gives rise to (+) APAF-1/Caspase 9
SLK activates or gives rise to (+) SLK fragment 436-1204
SREBF1 activates or gives rise to (+) SREBF1 (cleaved)
TFAP2A activates or gives rise to (+) AP-2 alpha (cleaved)
TNF activates or gives rise to (+) AP-2 alpha (cleaved)
Caspase 2 (tetramer) is a complex of TNF-alpha/TNFR1A/TRADD/MADD/cIAP2/RIP/TRAF2/RAIDD/PIDD, CASP2
Caspase 2 (tetramer) activates or gives rise to (+) Lamins (cleaved)
Caspase 7 (tetramer) is a complex of GZMB, APAF-1/Caspase 9, Mammalian IAPs, Caspase 2 (tetramer), CASP7
Caspase 7 (tetramer) activates or gives rise to (+) VIM; PARP1 (cleaved)
Caspase 3 (tetramer) is a complex of Caspase 10 (tetramer), Caspase 2 (tetramer), GZMB, Caspase 1 (tetramer), Caspase 8 (tetramer), Mammalian IAPs, APAF-1/Caspase 9, CASP3
Caspase 3 (tetramer) activates or gives rise to (+) MEKK1 fragment 1 0-0; NUMA1; ACTA1; SLK fragment 436-1204; SPTAN1; PTK2; PARP1 (cleaved); VIM; Gelsolin (cleaved); AP-24 (cleaved) 0-0; LIMK1; SREBF1 (cleaved); TOP1; ARHGDIB; Gas2 (cleaved)
Caspase 6 (tetramer) is a complex of Caspase 3 (tetramer), Caspase 2 (tetramer), CASP6
Caspase 6 (tetramer) activates or gives rise to (+) AP-2 alpha (cleaved); Lamins (cleaved); VIM; NUMA1; PTK2; SATB1; APP; TOP1; KRT18
TOP1 activates or gives rise to (+) TOP1
APP activates or gives rise to (+) APP
APP promotes (+) neuron apoptosis (process)
SATB1 activates or gives rise to (+) SATB1
PTK2 activates or gives rise to (+) PTK2
PTK2 inhibits (-) PTK2
NUMA1 activates or gives rise to (+) NUMA1
NUMA1 promotes (+) nuclear fragmentation during apoptosis (process); DNA fragmentation during apoptosis (process)
VIM activates or gives rise to (+) VIM
VIM promotes (+) apoptosis (process)
Lamins (cleaved) promotes (+) positive regulation of apoptosis (process)
AP-2 alpha (cleaved) promotes (+) negative regulation of DNA binding (process)
ARHGDIB activates or gives rise to (+) ARHGDIB
LIMK1 activates or gives rise to (+) CFL2; LIMK1
CFL2 suppresses (-) actin filament polymerization (process)
DFFB is released or formed from Caspase 3 (tetramer), ICAD/DFFB
DFFB promotes (+) DNA fragmentation during apoptosis (process)
Gelsolin (cleaved) activates or gives rise to (+) ACTA1
ACTA1 activates or gives rise to (+) ACTA1
PARP1 (cleaved) suppresses (-) DNA repair (process)
SPTAN1 activates or gives rise to (+) SPTAN1
SPTAN1 promotes (+) apoptotic nuclear changes (process)
SLK fragment 436-1204 promotes (+) stress fiber formation (process); apoptosis (process)
MEKK1 fragment 1 0-0 suppresses (-) JNK cascade (process)
response to UV activates or gives rise to (+) KRT18
KRT18 activates or gives rise to (+) KRT18

Genes (40): ACTA1, APP, ARHGDIB, BAX, BCL2, BID, CASP1, CASP10, CASP2, CASP3, CASP6, CASP7, CASP8, CFL2, CRMA, CYCS, DFFA, DFFB, DIABLO, GAS2, GSN, GZMB, KRT18, LIMK1, MADD, MAP3K1, NUMA1, PARP1, PRF1, PTK2, SATB1, SLK, SPTAN1, SREBF1, TFAP2A, TNF, TOP1, TRADD, TRAF2, VIM

Pathway: Caspase cascade in apoptosis